Reaction: 2-deoxy-alpha-D-ribose 1-phosphate (MNXM1108138) + thymine (MNXM1369302) = thymidine (MNXM420) + phosphate (MNXM9)
Mass and charge balanced.

The same reaction in each source database:
- BiGG: 2-Deoxy-D-ribose 1-phosphate + Thymine C5H6N2O2 = Phosphate + Thymidine C10H14N2O5
- KEGG: Thymidine + Orthophosphate <=> Thymine + 2-Deoxy-D-ribose 1-phosphate
- MetaCyc: phosphate + thymidine <=> 2-deoxy-alpha-D-ribose 1-phosphate + thymine
- Rhea: thymidine + phosphate = 2-deoxy-alpha-D-ribose 1-phosphate + thymine
- SABIO-RK: Phosphate + Thymidine = Thymine + 2-Deoxy-D-ribose 1-phosphate
- VMH: hydrogenphosphate + Thymidine => 2-Deoxy-D-ribose 1-phosphate + Thymine

Names: Thymidine phosphorylase; thymidine:phosphate deoxy-alpha-D-ribosyltransferase; pyrimidine-nucleoside phosphorylase; uridine phosphorylase; thymidine phosphorylase
EC numbers: 2.4.2.2 (pyrimidine-nucleoside phosphorylase); 2.4.2.3 (uridine phosphorylase); 2.4.2.4 (thymidine phosphorylase)
Source identifiers: BiGG TMDPP, KEGG R01570, MetaCyc THYM-PHOSPH-RXN, Rhea 16037, SABIO-RK 79, VMH TMDPP
MetaNetX MNXR197782
